alpha-D-Glucopyranosyl-diphospho-ditrans,octacis-undecaprenol
KEGG compound C19772

Properties
* Formula: C61H102O12P2
* Exact mass: 1088.6847
* Mol weight: 1089.40

Reactions
* UDP-glucose + di-trans,poly-cis-Undecaprenyl phosphate <=> UMP + alpha-D-Glucopyranosyl-diphospho-ditrans,octacis-undecaprenol (R09641, EC 2.7.8.31)

Classification
* Lipids > PR  Prenol lipids > PR03 Polyprenols > PR0303 Bactoprenol diphosphates

Cross-references
* PubChem: 135626239
